Causal activity model. Organism: Homo sapiens.

1. lipid carrier activity, enabled by PITPNM2 [PMID 25887399]
   1-phosphatidyl-1D-myo-inositol(1-) (located in cytoplasmic side of endoplasmic reticulum membrane) => 1-phosphatidyl-1D-myo-inositol(1-) (located in cytoplasmic side of plasma membrane) [PMID  36581712, PMID 36581712]
   occurs in: cytoplasmic side of plasma membrane [PMID 25887399]
   part of: 1-phosphatidyl-1D-myo-inositol 4,5-bisphosphate biosynthetic process (part of positive regulation of phospholipid transport) [PMID 25887399]
   small-molecule activator (+): 1,2-diacyl-sn-glycerol 3-phosphate(2-) (located in cytoplasmic side of plasma membrane)
Other statements:
- cytoplasmic side of plasma membrane

Gene products: PITPNM2

Model: PA sensor activity and PI transport between ER and PM enabled by PITPNM2. (Human)